Srebf2: innate immunity interactions
Curated in InnateDB. Organism: Mus musculus.

- Mir342 interacts with Srebf2 (transcriptional regulation; Mir342 rna, Srebf2 rna). enzymatic study, epithelial cell, embryonic kidney cell line, PMID 26938778